A human gene variant entry

Variations:
  mutations; OmimVar: 600759

Networks:
  Alzheimer disease (nt06460)
  Pathways of neurodegeneration (nt06466)

Diseases:
  Alzheimer disease (H00056)

Name of this variant: PSEN2 mutation
KEGG variant 5664v1, Homo sapiens
Type: 
Gene: PSEN2  presenilin 2

References:
  Muchnik C et al. Identification of PSEN2 mutation p.N141I in Argentine pedigrees with early-onset familial Alzheimer's disease. Neurobiol Aging 36:2674-7.e1 (2015) doi:10.1016/j.neurobiolaging.2015.06.011
  Rogaev EI et al. Familial Alzheimer's disease in kindreds with missense mutations in a gene on chromosome 1 related to the Alzheimer's disease type 3 gene. Nature 376:775-8 (1995) PMID:7651536
  Lleo A et al. A novel presenilin 2 gene mutation (D439A) in a patient with early-onset Alzheimer's disease. Neurology 57:1926-8 (2001) doi:10.1212/wnl.57.10.1926
  Ezquerra M et al. A novel mutation in the PSEN2 gene (T430M) associated with variable expression in a family with early-onset Alzheimer disease. Arch Neurol 60:1149-51 (2003) doi:10.1001/archneur.60.8.1149
